Flagellar biosynthetic protein FliP (fliP, b1948, UniProt P0AC05)

Organism: Escherichia coli K-12 MG1655
General function: protein secretion
Specific function: Plays a role in the flagellum-specific transport system.

Gene Ontology
Function: bacterial-type flagellum basal body; bacterial-type flagellum organization; integral component of membrane; plasma membrane; protein secretion